RHEA:82107: L-tyrosine 3-nitrase

Enzyme classification: EC 1.14.15.42, L-tyrosine 3-nitrase
Equation: L-Met-L-Arg-L-Tyr-L-Leu-L-His + nitric oxide + reduced [2Fe-2S]-[ferredoxin] + O2 = L-Met-L-Arg-(3-NO2)-L-Tyr-L-Leu-L-His + oxidized [2Fe-2S]-[ferredoxin] + H2O
Left side:
- L-Met-L-Arg-L-Tyr-L-Leu-L-His [Met-Arg-Tyr-Leu-His(1+)]: CHEBI:235405; formula C32H51N10O7S, charge 1; SMILES CSCC[C@H]([NH3+])C(=O)N[C@@H](CCCNC(N)=[NH2+])C(=O)N[C@@H](Cc1ccc(O)cc1)C(=O)N[C@@H](CC(C)C)C(=O)N[C@@H](Cc1c[nH]cn1)C(=O)[O-]
- nitric oxide: CHEBI:16480; formula NO, charge 0; SMILES [N]=O
- reduced [2Fe-2S]-[ferredoxin]: GENERIC:10001; reactive part [2Fe-2S](1+) (CHEBI:33738)
- O2 [dioxygen]: CHEBI:15379; formula O2, charge 0; SMILES O=O
Right side:
- L-Met-L-Arg-(3-NO2)-L-Tyr-L-Leu-L-His [Met-Arg-(3-NO2)-Tyr-Leu-His zwitterion]: CHEBI:235418; formula C32H49N11O9S, charge 0; SMILES CSCC[C@H]([NH3+])C(=O)N[C@@H](CCCNC(N)=[NH2+])C(=O)N[C@@H](Cc1ccc([O-])c([N+](=O)[O-])c1)C(=O)N[C@@H](CC(C)C)C(=O)N[C@@H](Cc1c[nH]cn1)C(=O)[O-]
- oxidized [2Fe-2S]-[ferredoxin]: GENERIC:10000; reactive part [2Fe-2S](2+) (CHEBI:33737)
- H2O [water]: CHEBI:15377; formula H2O, charge 0; SMILES O
Reaction SMILES (left to right): CSCC[C@H]([NH3+])C(=O)N[C@@H](CCCNC(N)=[NH2+])C(=O)N[C@@H](CC1=CC=C(O)C=C1)C(=O)N[C@@H](CC(C)C)C(=O)N[C@@H](CC1=CNC=N1)C(=O)[O-].[N]=O.S1[Fe]S[Fe+]1.O=O>>CSCC[C@H]([NH3+])C(=O)N[C@@H](CCCNC(N)=[NH2+])C(=O)N[C@@H](CC1=CC([N+](=O)[O-])=C([O-])C=C1)C(=O)N[C@@H](CC(C)C)C(=O)N[C@@H](CC1=CNC=N1)C(=O)[O-].S1[Fe+]S[Fe+]1.[H]O[H]
Status: approved, chemically balanced.
Cross-references: MetaCyc RXN-24682; KEGG R13422
Comment: Published in: Padva, L., Zimmer, L., Gullick, J., Zhao, Y., Sasi, V.M., Schittenhelm, R.B., Jackson, C.J., Cryle, M.J. and Crusemann, M. (2025) Ribosomal pentapeptide nitration for non-ribosomal peptide antibiotic precursor biosynthesis. Chem. 11: 102438. DOI: 10.1016/j.chempr.2025.102438

Enzymes curated in Swiss-Prot (1 proteins, 1 organisms):
- Streptomyces atratus: rufO, L-tyrosine 3-nitrase (A0A224AU14; physiological direction left-to-right; experimental; PMID:40568218, PMID:28774961)

Literature: PMID:40568218, PMID:37451485, PMID:28774961, PMID:37555759
